A lipid-related gene of Danio rerio (LIPID MAPS Proteome Database).

Catalytic Activity: Palmitoyl-CoA + [protein]-L-cysteine = [protein]-S-palmitoyl-L-cysteine + CoA.
Similarity: Belongs to the DHHC palmitoyltransferase family.
Similarity: Contains 1 DHHC-type zinc finger.
Similarity: Contains DHHC-type zinc finger.
GO function: protein-cysteine S-palmitoyltransferase activity (IEA); zinc ion binding (IEA)
GO component: integral component of membrane (IEA)
Domains: Zinc finger, DHHC-type, palmitoyltransferase

The entry described above is zdhhc3a, zinc finger, DHHC-type containing 3a (Danio rerio).